iB21_1397: Histidine Metabolism
Organism: Escherichia coli BL21(DE3)
10 reactions and 9 genes.

reaction | equation | compartment | EC | gene rule | PMID
Phosphoribosylpyrophosphate synthetase | ATP + Alpha-D-Ribose 5-phosphate <-> AMP + H+ + 5-Phospho-alpha-D-ribose 1-diphosphate | cytosol | 2.7.6.1 | prs [B21_01192] | -
ATP phosphoribosyltransferase | ATP + 5-Phospho-alpha-D-ribose 1-diphosphate -> Diphosphate + 1-(5-Phosphoribosyl)-ATP | cytosol | 2.4.2.17 | hisG [B21_01907] | -
Phosphoribosyl-ATP pyrophosphatase | H2O + 1-(5-Phosphoribosyl)-ATP -> H+ + Diphosphate + 1-(5-Phosphoribosyl)-AMP | cytosol | 3.6.1.31 | hisI [B21_01914] | -
Phosphoribosyl-AMP cyclohydrolase | H2O + 1-(5-Phosphoribosyl)-AMP -> 1-(5-Phosphoribosyl)-5-[(5-phosphoribosylamino)methylideneamino]imidazole-4-carboxamide | cytosol | 3.5.4.19 | hisI [B21_01914] | -
1-(5-phosphoribosyl)-5-[(5-phosphoribosylamino)methylideneamino)imidazole-4-carboxamide isomerase | 1-(5-Phosphoribosyl)-5-[(5-phosphoribosylamino)methylideneamino]imidazole-4-carboxamide <-> 5-[(5-phospho-1-deoxyribulos-1-ylamino)methylideneamino]-1-(5-phosphoribosyl)imidazole-4-carboxamide | cytosol | 5.3.1.16 | hisA [B21_01912] | -
Imidazole-glycerol-3-phosphate synthase | L-Glutamine + 5-[(5-phospho-1-deoxyribulos-1-ylamino)methylideneamino]-1-(5-phosphoribosyl)imidazole-4-carboxamide -> 5-Amino-1-(5-Phospho-D-ribosyl)imidazole-4-carboxamide + D-erythro-1-(Imidazol-4-yl)glycerol 3-phosphate + L-Glutamate + H+ | cytosol | 4.1.3.-, 2.4.2.- | hisH [B21_01911] and hisF [B21_01913] | -
Imidazoleglycerol-phosphate dehydratase | D-erythro-1-(Imidazol-4-yl)glycerol 3-phosphate -> H2O + 3-(Imidazol-4-yl)-2-oxopropyl phosphate | cytosol | 4.2.1.19 | hisB [B21_01910] | -
Histidinol-phosphate transaminase | L-Glutamate + 3-(Imidazol-4-yl)-2-oxopropyl phosphate -> 2-Oxoglutarate + L-Histidinol phosphate | cytosol | 2.6.1.9 | hisC [B21_01909] | -
Histidinol-phosphatase | H2O + L-Histidinol phosphate -> L-Histidinol + Phosphate | cytosol | 3.1.3.15 | hisB [B21_01910] | -
Histidinol dehydrogenase | H2O + L-Histidinol + 2 NAD+ -> 3 H+ + L-Histidine + 2 NADH | cytosol | 1.1.1.23 | hisD [B21_01908] | -

Genes: hisG, hisD, hisB, hisC, hisH, hisF, hisI, hisA, prs